Heme O biosynthesis in Listeria monocytogenes serotype 4b (strain F2365)

Class: Porphyrin-containing compound metabolism

Sub-pathway: heme O from protoheme
Step 1 of 1: Protoheme IX farnesyltransferase, gene ctaB (LMOf2365_2088), UniProt Q71XV7, EC 2.5.1.141
  heme b + (2E,6E)-farnesyl diphosphate + H2O = Fe(II)-heme o + diphosphate [RHEA:28070]
  Location: Cell membrane; Multi-pass membrane protein
  Evidence for the pathway: by sequence model
